Left side:
- N(6)-(3-O-phospho-D-ribulosyl)-L-lysyl-[protein]: GENERIC:12104; reactive part N(6)-(3-O-phospho-D-ribulosyl)-L-lysine residue (CHEBI:90420)
- H2O [water]: CHEBI:15377; formula H2O, charge 0; SMILES O
Right side:
- (S)-4,5-dihydroxy-2-oxopentanal: CHEBI:144585; formula C5H8O4, charge 0; SMILES O=CC(=O)C[C@H](O)CO
- L-lysyl-[protein]: GENERIC:9752; reactive part L-lysine residue (CHEBI:29969)
- phosphate [hydrogenphosphate]: CHEBI:43474; formula HO4P, charge -2; SMILES O=P([O-])([O-])O
Reaction SMILES (left to right): *N[C@@H](CCCC[NH2+]CC(=O)[C@H](OP(=O)([O-])[O-])[C@H](O)CO)C(*)=O.[H]O[H]>>[H]C(=O)C(=O)C[C@H](O)CO.*N[C@@H](CCCC[NH3+])C(*)=O.O=P([O-])([O-])O
Status: approved, chemically balanced.

Literature: PMID:18637789, PMID:14633848, PMID:15705060

These participants make up RHEA:18193: N(6)-(3-O-phospho-D-ribulosyl)-L-lysyl-[protein] + H2O = (S)-4,5-dihydroxy-2-oxopentanal + L-lysyl-[protein] + phosphate
Comment: This reaction can occur spontaneously
